Curated chemical-gene interactions, Comparative Toxicogenomics Database
Organism: Sus scrofa

The compound results in decreased expression of mRNA:
- NOS3 (PMID 16123675)

Compound: Saquinavir (MeSH D019258)
